Ngrn (MGI:MGI:1933212)
Organism: Mus musculus
Type: Gene Ontology causal activity model

Other statements:
- Ngrn (located in mitochondrial matrix) [PMID 27667664]